Pathway: dTTP biosynthesis
Organism: Rhodopseudomonas palustris (strain ATCC BAA-98 / CGA009)

Class: Pyrimidine metabolism

Member: Thymidylate synthase, gene thyA (RPA3493), UniProt Q6N447, EC 2.1.1.45
  dUMP + (6R)-5,10-methylene-5,6,7,8-tetrahydrofolate = 7,8-dihydrofolate + dTMP [RHEA:12104]
  Location: Cytoplasm
  Function: Catalyzes the reductive methylation of 2'-deoxyuridine-5'-monophosphate (dUMP) to 2'-deoxythymidine-5'-monophosphate (dTMP) while utilizing 5,10-methylenetetrahydrofolate (mTHF) as the methyl donor and reductant in the reaction, yielding dihydrofolate (DHF) as a by-product. This enzymatic reaction provides an intracellular de novo source of dTMP, an essential precursor for DNA biosynthesis.
  Evidence for the pathway: by sequence model
